Pathway figure: Immunometabolism in early and late stages of rheumatoid arthritis
Paper: Immunometabolism in early and late stages of rheumatoid arthritis. Cornelia M. Weyand, et al. Nat Rev Rheumatol. 2017 May;13(5):291-301. PMC6820517, F3
Possible Homo sapiens genes, matched automatically to the figure's text: SLC2A1, PFKFB3

Caption: Glycolytic breakdown of glucose in T cells in rheumatoid arthritis (RA) is reduced as a result of diminished activity of the regulatory enzyme 6-phosphofructo-2-kinase/fructose-2,6-bisphophastase 3 (PFKFB3), which curbs ATP production. With increased activity of glucose-6-phosphate dehydrogenase (G6PD), glucose is shunted to the pentose phosphate pathway (PPP), yielding high amounts of the electron donor NADPH and generation of biosynthetic precursors. Cellular stores of glutathione are shifted towards the reduced form, cellular levels of reactive oxygen species (ROS) are depleted and cellular oxidant signalling is impaired. ETC, electron transport chain; GLUT1, glucose transporter type 1; TCA, tricarboxylic acid cycle.
